Organism: Saccharomyces cerevisiae S288C
Source: YeastCyc 27.5

Steps:
1. a phosphatidylcholine + 2 H2O => sn-glycero-3-phosphocholine + 2 carboxylate + 2 H+ (EC 3.1.1)
   enzyme: phosphatidyl phospholipase B, encoded by NTE1 (YML059C); Km a phosphatidylcholine 50 µM; evidence: experimental, PMID 15044461, 15611060, 19841481
2. sn-glycero-3-phosphocholine + H2O => H+ + sn-glycerol 3-phosphate + choline (EC 3.1.4.2)
   enzyme: glycerophosphocholine phosphodiesterase, encoded by GDE1 (YPL110C); evidence: experimental, PMID 16141200

Genes (4): NTE1, GDE1, EPT1, CPT1

Pathway name: phosphatidylcholine resynthesis via glycerophosphocholine

Identifier: PWY-7367
Pathway class: Fatty Acid and Lipid Degradation
Linked pathways: choline -> phosphatidylcholine biosynthesis I; CDP-choline -> phosphatidylcholine biosynthesis I
Evidence: experimental
References: PMID 20503434, 16781190, 9642212, 12627972, 2198947, 11078727, 16172116, 19841481, 11294911, 15044461, 15611060, 9252414, 16141200

Summary:
Phosphatidylcholine, a major membrane lipid in eukaryotes, can be produced in Saccharomyces cerevisiae in two pathways [PMID 12627972], the CDP-choline biosynthetic route via choline (see phosphatidylcholine biosynthesis I) [PMID 20503434] and the triple methylation pathway via ethanolamine (see phosphatidylcholine biosynthesis V) [PMID 2198947]. It is also known that both yeast and mammals can deacylate a phosphatidylcholine to form sn-glycero-3-phosphocholine [PMID 11078727]. Saccharomyces cerevisiae employs a pathway which recycles a phosphatidylcholine (this pathway), contributes to the homeostasis of membrane lipids, and provides a compound that can cover the complete demand for phosphor in the cell [PMID 16172116, 19841481]. In addition, excess a phosphatidylcholine can be avoided which has been reported to be intrinsically toxic to the secretory function of the yeast Golgi apparatus [PMID 11294911].

Two enzymes are involved in the resynthesis of a phosphatidylcholine, a phosphatidyl phospholipase B (NTE1) which catalyzes two successive deacylations at both sn-2 and sn-1 of a phosphatidylcholine yielding sn-glycero-3-phosphocholine and the concomitant release of 2 fatty acids [PMID 15044461, 15611060] and a glycerophosphocholine phosphodiesterase (GDE1) catalyzing the cleavage of sn-glycero-3-phosphocholine releasing choline and sn-glycerol 3-phosphate in the process [PMID 16141200]. choline can be reintroduced to the CDP-choline pathway and used to regenerate a phosphatidylcholine. 

It is remarkable that NTE1p specifically accepts only a phosphatidylcholine which has been generated through the CDP-choline pathway. NTE1p is also the only phospholipase producing intracellular sn-glycero-3-phosphocholine [PMID 16781190] and interacts with SEC14, an essential protein for phosphatidylinositol (PI)/phosphatidylcholine (PC) traffic, in regulating the phosphatidylcholine flux in the cell [PMID 15044461, 15611060, 9252414]. There are two types of phospholipases in yeast which can metabolize a phosphatidylcholine, the phospholipase D [PMID 9642212] and the phospholipase B encoded by NTE1 [PMID 15044461]. The product of the NTE1p catalysis, i.e. sn-glycero-3-phosphocholine is the substrate for the glycerophosphocholine phosphodiesterase encoded by GDE1 [PMID 16141200] which catalyzes the last step in this resynthesis cycle of a phosphatidylcholine. The gene GDE1 has been associated with EC 3.1.4.46 but EC 3.1.4.2 also shows the catalysis of sn-glycero-3-phosphocholine to choline. Both designations have been approved by authors working on this enzyme (personal communication Christopher McMaster, September 2013). Both enzymes have not been purified to homogeneity but their molecular functions have been validated by null mutations of the respective genes.
